npy (ZFIN:ZDB-GENE-980526-438)
Organism: Danio rerio
Type: Gene Ontology causal activity model

Annotated activities:
- npy acts causally upstream of or within negative regulation of adenylate cyclase-activating adrenergic receptor signaling pathway [mutant phenotype: PMID 29225025]
- npy acts causally upstream of or within positive regulation of circadian sleep/wake cycle, sleep [mutant phenotype: PMID 29225025]
- npy acts causally upstream of or within positive regulation of feeding behavior [mutant phenotype: PMID 23300705]
- npy has neuropeptide Y receptor binding [direct assay: PMID 23508731]
- npy has protein binding; input npy2r [physical interaction: PMID 16257457]
- npy has type 2 neuropeptide Y receptor binding [physical interaction: PMID 16359756]